# ankyrin repeat and SAM domain-containing protein 6
KEGG ortholog K21415
Symbol: ANKS6

[Diseases]
Nephronophthisis (H00537)

[Functional classification]
KEGG Orthology (KO) > Brite Hierarchies > Protein families: signaling and cellular processes > Cilium and associated proteins
Cilium and associated proteins > Primary cilia and associated proteins > Other primary cilia associated proteins

[Genes in model organisms]
Homo sapiens (human): ANKS6
Mus musculus (house mouse): Anks6
Rattus norvegicus (rat): Anks6
Danio rerio (zebrafish): anks6

[References]
Brown JH et al. Missense mutation in sterile alpha motif of novel protein SamCystin is associated with polycystic kidney disease in (cy/+) rat. J Am Soc Nephrol 16:3517-26 (2005) doi:10.1681/ASN.2005060601
